Text mining of the figure suggests these Homo sapiens genes: FADD, BAX, DIABLO

Caption: Activation of caspase 3 and caspase-dependent apoptosis are caused by the initiator caspases, caspase 8 and caspase 9, as part of the extrinsic and intrinsic apoptotic signalling pathways, or by granzyme B. In the extrinsic pathway, death ligands, including Fas Ligand (FasL), bind and activate their cognate receptors (Fas). Activated receptors, an adaptor molecule, such as Fas-associated death domain protein (FADD), and pro-caspase 8 then form a death-inducing signalling complex (DISC) in which caspase 8 is activated. Caspase 8 can activate caspase 3 and can cleave the BH3-only protein BCL-2 interacting domain death agonist (BID), forming truncated BID (tBID), which can activate the intrinsic apoptotic pathway. In the intrinsic apoptotic pathway, pro-apoptotic B-cell lymphoma 2 (BCL-2) family members BCL-2 associated × protein (BAX) and BCL-2 antagonist killer 1 (BAK1) form pores in the mitochondrial membrane. Pro-apoptotic mitochondrial factors, including DIABLO (direct inhibitor of apoptosis protein-binding protein with low pI; also known as SMAC) and cytochrome c, are released and contribute to apoptosis by activating caspase 9 or inhibiting cellular inhibitor of apoptosis proteins (IAPs). Granzyme B can directly cleave and activate pro-caspase 3. Granzyme B can also cleave BID, resulting in granzyme tBID, which can activate the intrinsic apoptotic pathway. cFLIP (cellular FLIP/caspase 8 inhibitor protein) can block the activation of caspase 8. Bcl-xL, BCL-extra large.
Paper: Apoptosis in animal models of virus-induced disease. Penny Clarke, et al. Nat Rev Microbiol. ;7(2):144-155. PMC2772826, F1
Pathway figure: Apoptosis in animal models of virus-induced disease
